Possible Homo sapiens genes, matched automatically to the figure's text: TLR4, NLRP3, ZBP1, CGAS, GPX4

Caption: Mitochondria-mediated interaction mechanism of the gut-kidney axis. SCFAs and IPA promote mitochondrial biogenesis, improve function, and reduce ROS by activating SIRT1–PGC-1α or inhibiting HDAC. TMAO, IS, and LPS exacerbate mitochondrial dysfunction and renal injury by inducing oxidative stress, inflammatory pathways, and ferroptosis
Paper: The role of mitochondria in the gut-kidney axis: implications for kidney health. Qin Hu, et al. Front Pharmacol. 2026 Jun 18;17(NA). PMC13323482, F3
Pathway figure: Mitochondria-mediated interaction mechanism of the gut-kidney axis
